Pathway figure: Our hypothetical model integrating AMP-activated protein kinase (AMPK), Hippo, and TBK1 signaling pathways during normal (A) and ZIKV-infected states (B)
Paper: Hippo Signaling Pathway Has a Critical Role in Zika Virus Replication and in the Pathogenesis of Neuroinflammation. Gustavo Garcia, et al. Am J Pathol. 2020 Apr;190(4):844-861. PMC7163250, F9
Text mining of the figure suggests these Homo sapiens genes: CGAS, MAVS, LATS1, LATS2, TBK1, IRF3

Caption: Schematic diagram of our hypothetical model integrating AMP-activated protein kinase (AMPK), Hippo, and TBK1 signaling pathways during normal (A) and ZIKV-infected states (B). ACC, acetyl-CoA carboxylase. AMP, adenosine monophosphate; ATP, adenosine triphosphate; c-GAS, cyclic GMP-AMP synthase; IKKe, inhibitor of nuclear factor kappa B kinase subunit epsilon; MAVS,mitochondrial antiviral-ignaling protein; RIG-I,retinoic acidinducible gene I protein; STING, stimulator of interferon response CGAMP interactor 1; TEAD, TEA domain transcription factors; ZIKV, Zika virus.
